Innate Immune Evasion In Re-Emerging RNA Viruses
Mechanisms of Innate Immune Evasion In Re-Emerging RNA Viruses. Daphne Y. Ma, et al. Curr Opin Virol. ;12:26-37. PMC4470747, Figure 1

Viral protein antagonists of three cytosolic signaling pathways are represented here: 1) TLR3 activation leads to signaling through TRIF, TRAF6/Rip, and IKKα/β to turn on NFκB. 2) RIG-I activation requires binding to dsRNA and subsequent ubiquitination by E3 ubiquitin ligases, TRIM25 and Riplet. RIG-I is also independently activated by interactions with PACT. This signals through mitochondrial-bound MAVS, leading to TBK1/IKKε activation to initiate transcription factors NFκB, IRF3/IRF7. Additionally, PKR is activated by PACT or dsRNA binding, which also turns on TBK1/IKKε independently of RIG-I activation. 3) The RNAi pathway involves Dicer conversion of dsRNA to siRNA. The siRNA recognizes its complementary sequence in the target mRNA molecule, which recruits the RISC comprised of Argonaute 2, PACT and TRBP. The resulting mRNA is proteolytically degraded. Viral proteins that inhibit host signaling molecules are indicated. TRIF, TIR-domain-containing adapter-inducing interferon-β; TRAF6, TNF receptor associated factor; RIP, Receptor-interacting protein.

Candidate Homo sapiens genes, from OCR of the figure and alias matching: TRIM25, TLR3, MAVS, TRAF6, TBK1, IRF3, IRF7, AGO2
